# Transcription elongation factor complex (SUPT5H, CDK9, CCNT1)

Organism: Homo sapiens

## Subunits
Cyclin-T1 (CCNT1, UniProt O60563). Regulatory subunit of the cyclin-dependent kinase pair (CDK9/cyclin-T1) complex, also called positive transcription elongation factor B (P-TEFb), which is proposed to facilitate the transition from abortive to productive elongation by phosphorylating the CTD (carboxy-terminal domain) of the large subunit of RNA polymerase II (RNA Pol II). In case of HIV or SIV infections, binds to the transactivation domain of the viral nuclear transcriptional activator, Tat, thereby increasing Tat's affinity for the transactivating response RNA element (TAR RNA). Serves as an essential cofactor for Tat, by promoting RNA Pol II activation, allowing transcription of viral genes.
Cell division protein kinase 9 (CDK9, UniProt P50750), EC 2.7.11.22; 2.7.11.23. Member of the cyclin-dependent kinase pair (CDK9/cyclin- T) complex, also called positive transcription elongation factor b (P-TEFb), which facilitates the transition from abortive to production elongation by phosphorylating the CTD (C-terminal domain) of the large subunit of RNA polymerase II (RNAP II), SUPT5H and RDBP. The CDK9/cyclin-K complex has also a kinase activity toward CTD of RNAP II and can substitute for P-TEFb in vitro
Transcription elongation factor SPT5 (SUPT5H, UniProt O00267). Component of the DRB sensitivity-inducing factor complex (DSIF complex), which regulates mRNA processing and transcription elongation by RNA polymerase II. DSIF positively regulates mRNA capping by stimulating the mRNA guanylyltransferase activity of RNGTT/CAP1A. DSIF also acts cooperatively with the negative elongation factor complex (NELF complex) to enhance transcriptional pausing at sites proximal to the promoter. Transcriptional pausing may facilitate the assembly of an elongation competent RNA polymerase II complex. DSIF and NELF promote pausing by inhibition of the transcription elongation factor TFIIS/S-II. TFIIS/S-II binds to RNA polymerase II at transcription pause sites and stimulates the weak intrinsic nuclease activity of the enzyme. Cleavage of blocked transcripts by RNA polymerase II promotes the resumption of transcription from the new 3' terminus and may allow repeated attempts at transcription through natural pause sites. DSIF can also positively regulate transcriptional elongation and is required for the efficient activation of transcriptional elongation by the HIV-1 nuclear transcriptional activator, Tat. DSIF acts to suppress transcriptional pausing in transcripts derived from the HIV-1 LTR and blocks premature release of HIV-1 transcripts at terminator sequences.